# Cell Junctions;Vesicles
Organism: Homo sapiens
Source: HPA subcellular, main location

Members (7):
GJA1, GJB3, GNPAT, JCAD, PCDHA11, SLC16A10, SLC44A2